A drug

Properties
  Formula: C49H68N18O9S2. xHCl

Efficacy
  Antiobesity, Melanocortin receptor 4 agonist

Targets
  MC4R

Pathways of the targets
  Neuroactive ligand-receptor interaction (hsa04080)

This drug is Setmelanotide hydrochloride (USAN).
KEGG drug D11929

Classification
  Anatomical Therapeutic Chemical (ATC) classification > A ALIMENTARY TRACT AND METABOLISM > A08 ANTIOBESITY PREPARATIONS, EXCL. DIET PRODUCTS > A08A ANTIOBESITY PREPARATIONS, EXCL. DIET PRODUCTS > A08AA Centrally acting antiobesity products > A08AA12 Setmelanotide
  Target-based classification of drugs > G Protein-coupled receptors > Rhodopsin family > Melanocortin > MC4R

Comment
  Treatment of obesity
  ATC code: A08AA12
  Chemical structure group: DG03132
  Product (DG03132): D11928<US>

Cross-references
  CAS: 2324799-41-7
  PubChem: 497620342
